A human signalling or metabolic network element (an asterisk marks a variant)

## Definition
Vpr -| BAX

## Steps
1) Vpr (vpr) inhibits BAX.

## Perturbants
K22202 (Vpr)  vpr; HIV-1 virus protein R

## Genes
BAX; BCL2 associated X, apoptosis regulator (GeneID 581)

The network described above: HIV Vpr to intrinsic apoptotic pathway
KEGG network element N00454, Homo sapiens
Type: Pathogen

## Network maps
Human immunodeficiency virus 1 (HIV-1) (nt06161)

## Pathways
Human immunodeficiency virus 1 infection (hsa05170)

## Diseases
HIV infection (H01563)

## References
Cummins NW and Badley AD. Mechanisms of HIV-associated lymphocyte apoptosis: 2010. Cell Death Dis 1:e99 (2010) doi:10.1038/cddis.2010.77
Gougeon ML. Apoptosis as an HIV strategy to escape immune attack. Nat Rev Immunol 3:392-404 (2003) doi:10.1038/nri1087
